MNXR106263: Mitochondrial Carrier (MC)

Reaction: PMF [side 1] + citrate [side 1] + succinate [side 2] = PMF [side 2] + citrate [side 2] + succinate [side 1]
Mass and charge balanced. Transport between compartments.
Compounds:
- PMF (MNXM01; mnx:PMF), H, charge 1, SMILES [H+]
- citrate (MNXM1107752; chebi:16947), C6H5O7, charge -3, SMILES O=C([O-])CC(O)(CC(=O)[O-])C(=O)[O-]
- succinate (MNXM25; chebi:30031), C4H4O4, charge -2, SMILES O=C([O-])CCC(=O)[O-]
EC numbers: 2.A.29.7.2

The same reaction in each source database:
- BiGG r2382 (Mitochondrial Carrier (MC)): Succinate [cytosol] + Citrate [mitochondrion] + H+ [mitochondrion] = Citrate [cytosol] + H+ [cytosol] + Succinate [mitochondrion]
- VMH r2382: h [cytosol] + Citrate [cytosol] + Succinate [mitochondrion] => h [mitochondrion] + Citrate [mitochondrion] + Succinate [cytosol]
